Organism: Homo sapiens

Ligands in cell-cell communication lists:
1. Bone morphogenetic protein 6 (BMP6): listed by Kirouac 2010
2. bone morphogenetic protein 1 (BMP1): listed by Kirouac 2010
3. bone morphogenetic protein 10 (BMP10): listed by Kirouac 2010
4. bone morphogenetic protein 15 (BMP15): listed by Kirouac 2010
5. bone morphogenetic protein 2 (BMP2): listed by Kirouac 2010
6. bone morphogenetic protein 3 (BMP3): listed by Kirouac 2010
7. bone morphogenetic protein 4 (BMP4): listed by Kirouac 2010
8. bone morphogenetic protein 5 (BMP5): listed by Kirouac 2010
9. bone morphogenetic protein 7 (BMP7): listed by Kirouac 2010
10. bone morphogenetic protein 8a (BMP8A): listed by Kirouac 2010
11. bone morphogenetic protein 8b (BMP8B): listed by Kirouac 2010
12. brain-derived neurotrophic factor (BDNF): listed by Kirouac 2010

Receptor: BMPR 1A/1B/2